Organism: Homo sapiens

Ligands in cell-cell communication lists:
- SEMA3B (Semaphorin-3B): listed by CellChatDB (via LIANA), CellChatDB v2, Cellinker (via LIANA), LIANA consensus; SEMA3 signalling; secreted signaling; PMID 27533782
- SEMA3C (Semaphorin-3C): listed by CellChatDB (via LIANA), CellChatDB v2, Cellinker (via LIANA), LIANA consensus; SEMA3 signalling; secreted signaling; PMID 27533782
- SEMA3D (Semaphorin-3D): listed by CellChatDB (via LIANA), CellChatDB v2, Cellinker (via LIANA), LIANA consensus; SEMA3 signalling; secreted signaling; PMID 27533782
- SEMA3F (Semaphorin-3F): listed by CellChatDB (via LIANA), CellChatDB v2, Cellinker (via LIANA), LIANA consensus; SEMA3 signalling; secreted signaling; PMID 27533782
- SEMA3G (Semaphorin-3G): listed by CellChatDB (via LIANA), CellChatDB v2, Cellinker (via LIANA), LIANA consensus; SEMA3 signalling; secreted signaling; PMID 27533782

Receptor: NRP2+PLXNA4